# HINT3
Organism: Homo sapiens
Identifier: Q9NQE9
Protein name: Adenosine 5'-monophosphoramidase HINT3

Regulation collected from pathway and interaction resources:
- AR (Androgen receptor) regulates transcription of HINT3 [HTRIdb; PMID 20610535]

Intercellular roles and location: intracellular